Porphyrin and chlorophyll metabolism in Acetobacter tropicalis
Subsystem of Ankrah2021 - Genome scale metabolic model of Drosophila gut microbe Acetobacter tropicalis (BioModels MODEL2002040004), a genome-scale metabolic model of Acetobacter tropicalis. It holds 9 reactions and 9 genes.

1. ALAS, EC 2.3.1.37
   Glycine + H+ + Succinyl-CoA -> 5-Amino-4-oxopentanoate + CO2 + Coenzyme A  (cytoplasm)
   Genes: AtDm6_1134

2. Porphobilinogen synthase (PPBNGS), EC 4.2.1.24
   2 5-Amino-4-oxopentanoate -> 2 H2O + H+ + Porphobilinogen  (cytoplasm)
   Genes: AtDm6_2085

3. Hydroxymethylbilane synthase (HMBS), EC 2.5.1.61, 4.3.1.8
   H2O + 4 Porphobilinogen -> Hydroxymethylbilane + 4 Ammonium  (cytoplasm)
   Genes: AtDm6_1355

4. Uroporphyrinogen-III synthase (UPP3S), EC 4.2.1.75
   Hydroxymethylbilane -> H2O + Uroporphyrinogen III  (cytoplasm)
   Genes: AtDm6_1354 or AtDm6_1237

5. Uroporphyrinogen decarboxylase (uroporphyrinogen III) (UPPDC1), EC 4.1.1.37
   4 H+ + Uroporphyrinogen III -> 4 CO2 + Coproporphyrinogen III  (cytoplasm)
   Genes: AtDm6_1184

6. Oxygen Independent coproporphyrinogen-III oxidase (CPPPGO2), EC 1.3.98.3
   2 S-Adenosyl-L-methionine + Coproporphyrinogen III -> 2 CO2 + 2 5'-Deoxyadenosine + 2 L-Methionine + Protoporphyrinogen IX  (cytoplasm)
   Genes: AtDm6_3699

7. Coproporphyrinogen oxidase (O2 required) (CPPPGO), EC 1.3.3.3
   Coproporphyrinogen III + 2 H+ + O2 -> 2 CO2 + 2 H2O + Protoporphyrinogen IX  (cytoplasm)
   Genes: AtDm6_1346

8. UPPDC2b, EC 4.1.1.37
   4 H+ + Uroporphyrinogen I -> 4 CO2 + Coproporphyrinogen I  (cytoplasm)
   Genes: AtDm6_1184

9. Ferroxidase (FERO), EC 1.16.3.1
   4 Fe2+ + 4 H+ + O2 -> 4 Fe3+ + 2 H2O  (cytoplasm)
   Genes: AtDm6_1708

Genes: AtDm6_1134, AtDm6_2085, AtDm6_1355, AtDm6_1354, AtDm6_1237, AtDm6_1184, AtDm6_3699, AtDm6_1346, AtDm6_1708